8 reactions in ModelSEED biochemistry, ordered through shared intermediates.

1. Succinate + Ubiquinone-8 => Fumarate + Ubiquinol-8
  fumarate reductase complex (i.e. FRD, involved in anaerobic respiration, repressed in aerobic respiration), rxn09272; EC 1.3.5.1, 1.3.99.1
2. O2 [inside] + 4 H+ [inside] + 2 Ubiquinol-8 [inside] => 2 H2O [inside] + 4 H+ [outside] + 2 Ubiquinone-8 [inside]
  ubiquinol oxidase, rxn12494; EC 1.10.3.-
3. Succinate + Ubiquinones <=> Fumarate + Ubiquinols
  fumarate reductase complex (i.e. FRD, involved in anaerobic respiration, repressed in aerobic respiration), rxn27229; EC 1.3.5.1
4. O2 [inside] + 5 H+ [inside] + 2 Ubiquinols [inside] <=> 2 H2O [inside] + 5 H+ [outside] + 2 Ubiquinones [inside]
  unnamed reaction, rxn44766
5. O2 [inside] + 4 H+ [inside] + 2 ubiquinol(9) [inside] => 2 H2O [inside] + 4 H+ [outside] + 2 Ubiquinone-9 [inside]
  ubiquinol oxidase, rxn37452; EC 1.10.3.-
6. Succinate + Ubiquinone-9 => Fumarate + ubiquinol(9)
  fumarate reductase complex (i.e. FRD, involved in anaerobic respiration, repressed in aerobic respiration), rxn37562; EC 1.3.5.1
7. O2 [inside] + 4 H+ [inside] + 2 ubiquinol(10) [inside] => 2 H2O [inside] + 4 H+ [outside] + 2 Ubidecarenone [inside]
  ubiquinol oxidase, rxn37453; EC 1.10.3.-
8. Succinate + Ubidecarenone => Fumarate + ubiquinol(10)
  fumarate reductase complex (i.e. FRD, involved in anaerobic respiration, repressed in aerobic respiration), rxn37563; EC 1.3.5.1

The MetaCyc pathway above is succinate to cytochrome bo oxidase electron transfer.
Classes: Aerobic Respiration; Electron Transfer; ; Generation of Precursor Metabolite and Energy